Regulated entity: PTP4A1
Type: protein
Organism: Homo sapiens
Identifier: Q93096
Protein name: Protein tyrosine phosphatase type IVA 1

Curated causal relations that act on it:
1. WEE1 (Wee1-like protein kinase) down-regulates the activity of PTP4A1 by phosphorylation.
  Evidence (PMID 33450002; Homo sapiens): In this study , we found that WEE1 phosphorylates PRL1 and promotes PRL1 degradation . In this study, we demonstrated that WEE1 phosphorylates and inhibits PRL1 to regulate alternative splicing of CYCD1;1 and CYCD3;1 , which may represent a new cell cycle control mechanism.
2. hsa-miR-29c-5p (microRNA) represses the expression of PTP4A1 by post transcriptional regulation.
  Evidence (PMID 25193986; Homo sapiens, SW-620 cell): These data provide evidence that PTP4A1 and GNA13 are direct targets of miR-29c, and that their expression is negatively regulated by miR-29c in CRC cells.   miR-29c directly targets PTP4A1 and GNA13 3'-UTR.